# phosphomevalonate decarboxylase
EC 4.1.1.99
Class: Lyases > Carbon-carbon lyases > Carboxy-lyases
Systematic name: ATP:(R)-5-phosphomevalonate carboxy-lyase (adding ATP; isopentenyl-phosphate-forming)

Reaction:
- ATP + (R)-5-phosphomevalonate = ADP + phosphate + isopentenyl phosphate + CO2

Reactions in KEGG:
- (R)-5-Phosphomevalonate + ATP <=> Isopentenyl phosphate + ADP + Orthophosphate + CO2 (R10561)

Substrates:
- ATP; (R)-5-phosphomevalonate

Products:
- ADP; phosphate; isopentenyl phosphate; CO2

Pathways:
- Terpenoid backbone biosynthesis (map00900)
- Metabolic pathways (map01100)
- Biosynthesis of secondary metabolites (map01110)

Comment:
- The enzyme participates in a mevalonate pathway that occurs in halophilic archaea. The activity is also present in eubacteria of the Chloroflexi phylum. cf. EC 4.1.1.33, diphosphomevalonate decarboxylase, and EC 4.1.1.110, bisphosphomevalonate decarboxylase.

Orthologs:
- phosphomevalonate decarboxylase (pmd, K17942)

History:
- EC 4.1.1.99 created 2014, modified 2018

References:
- Dellas N et al. Discovery of a metabolic alternative to the classical mevalonate pathway. Elife 2:e00672 (2013) PMID:24327557
- Vannice JC et al. Identification in Haloferax volcanii of phosphomevalonate decarboxylase and isopentenyl phosphate kinase as catalysts of the terminal enzyme reactions in an  archaeal alternate mevalonate pathway. J Bacteriol 196:1055-63 (2014) PMID:24375100
- Thomas ST et al. Substrate Specificity and Engineering of Mevalonate 5-Phosphate Decarboxylase. ACS Chem Biol 14:1767-1779 (2019) PMID:31268677
